Olive Oil
Homo sapiens, Comparative Toxicogenomics Database, MeSH D000069463

Olive Oil results in increased secretion of protein:
- CCK (PMID 17138722)
- GCG (PMID 19837920)
- NTS (PMID 18303078)

Olive Oil results in increased expression of protein:
- CCK (PMID 19837920)
- PYY (PMID 17138722)

Olive Oil results in decreased expression of protein:
- GHRL (PMID 17138722)

Olive Oil results in increased activity of protein:
- PON1 (PMID 16216721)

Interactions in context:
- Orlistat inhibits the reaction [Olive Oil results in increased secretion of CCK protein] (PMID 18303078)
- Orlistat inhibits the reaction [[PNLIP protein co-treated with CLPS protein] results in increased hydrolysis of Olive Oil] (PMID 15158758)
- [PNLIP protein co-treated with CLPS protein] results in increased hydrolysis of Olive Oil (PMID 15158758)
- [Olive Oil co-treated with Anastrozole] affects the localization of CYCS protein (PMID 24161488)
- [Olive Oil co-treated with Letrozole] affects the localization of CYCS protein (PMID 24161488)
- Orlistat inhibits the reaction [Olive Oil results in increased secretion of GCG protein] (PMID 19837920)
- Orlistat inhibits the reaction [Olive Oil results in decreased expression of GHRL protein] (PMID 17138722)
- [Acetone co-treated with Olive Oil] results in increased expression of IL13 mRNA (PMID 21252390)
- [Acetone co-treated with Olive Oil] results in increased expression of IL4 mRNA (PMID 21252390)
- [Acetone co-treated with Olive Oil] results in increased expression of IL5 mRNA (PMID 21252390)
- Orlistat inhibits the reaction [Olive Oil results in increased secretion of NTS protein] (PMID 18303078)
- Orlistat inhibits the reaction [Olive Oil results in increased expression of PYY protein] (PMID 17138722)
- [Acetone co-treated with Olive Oil] results in increased expression of TNF mRNA (PMID 21252390)
